Glycolysis in Chlamydia muridarum (strain MoPn / Nigg)

Class: Carbohydrate degradation

Sub-pathway: D-glyceraldehyde 3-phosphate and glycerone phosphate from D-glucose
Step 2 of 4: Glucose-6-phosphate isomerase, gene pgi (TC_0657), UniProt Q9PK16, EC 5.3.1.9
  alpha-D-glucose 6-phosphate = beta-D-fructose 6-phosphate [RHEA:11816]
  Location: Cytoplasm
  Evidence for the pathway: by sequence model

Sub-pathway: D-glyceraldehyde 3-phosphate from glycerone phosphate
Step 1 of 1: Triosephosphate isomerase, gene tpiA (TC_0604), UniProt Q9PK66, EC 5.3.1.1
  D-glyceraldehyde 3-phosphate = dihydroxyacetone phosphate [RHEA:18585]
  Location: Cytoplasm
  Function: Involved in the gluconeogenesis. Catalyzes stereospecifically the conversion of dihydroxyacetone phosphate (DHAP) to D-glyceraldehyde-3-phosphate (G3P).
  Evidence for the pathway: by sequence model

Sub-pathway: pyruvate from D-glyceraldehyde 3-phosphate
Step 1 of 5: Glyceraldehyde-3-phosphate dehydrogenase, gene gap (TC_0792), UniProt Q9PJN6, EC 1.2.1.12
  D-glyceraldehyde 3-phosphate + phosphate + NAD(+) = (2R)-3-phospho-glyceroyl phosphate + NADH + H(+) [RHEA:10300]
  Location: Cytoplasm
  Function: Catalyzes the oxidative phosphorylation of glyceraldehyde 3-phosphate (G3P) to 1,3-bisphosphoglycerate (BPG) using the cofactor NAD. The first reaction step involves the formation of a hemiacetal intermediate between G3P and a cysteine residue, and this hemiacetal intermediate is then oxidized to a thioester, with concomitant reduction of NAD to NADH. The reduced NADH is then exchanged with the second NAD, and the thioester is attacked by a nucleophilic inorganic phosphate to produce BPG.
  Evidence for the pathway: curator inference
Step 2 of 5: Phosphoglycerate kinase, gene pgk (TC_0065), UniProt Q9PLN4, EC 2.7.2.3
  (2R)-3-phosphoglycerate + ATP = (2R)-3-phospho-glyceroyl phosphate + ADP [RHEA:14801]
  Location: Cytoplasm
Step 3 of 5: 2,3-bisphosphoglycerate-dependent phosphoglycerate mutase, gene gpmA (TC_0095), UniProt Q9PLK4, EC 5.4.2.11
  (2R)-2-phosphoglycerate = (2R)-3-phosphoglycerate [RHEA:15901]
  Function: Catalyzes the interconversion of 2-phosphoglycerate and 3-phosphoglycerate.
  Evidence for the pathway: by sequence model
Step 4 of 5: Enolase, gene eno (TC_0876), UniProt Q9PJF3, EC 4.2.1.11
  (2R)-2-phosphoglycerate = phosphoenolpyruvate + H2O [RHEA:10164]
  Cofactors: Mg(2+)
  Location: Cytoplasm. Secreted. Cell surface
  Function: Catalyzes the reversible conversion of 2-phosphoglycerate (2-PG) into phosphoenolpyruvate (PEP). It is essential for the degradation of carbohydrates via glycolysis.
  Evidence for the pathway: by sequence model
Step 5 of 5: Pyruvate kinase, gene pyk (TC_0609), UniProt Q9PK61, EC 2.7.1.40
  pyruvate + ATP = phosphoenolpyruvate + ADP + H(+) [RHEA:18157]
  Cofactors: Mg(2+), K(+)
